Smarce1: innate immunity interactions
Curated in InnateDB. Organism: Mus musculus.

- Tet2 interacts with Smarce1 (physical association). coimmunoprecipitation, dendritic cell, bone marrow, PMID 26287468